Guanosine Diphosphate
organism not stated, Comparative Toxicogenomics Database, MeSH D006153

Interactions in context:
- LM11 compound binds to [ARF1 protein binds to Guanosine Diphosphate] (PMID 17563369, 18834864)
- Copper Sulfate inhibits the reaction [Guanosine Diphosphate binds to GNAS protein] (PMID 15546818)
- tetrafluoroaluminate promotes the reaction [Guanosine Diphosphate binds to GNAS protein] (PMID 15546818)
- Zinc Sulfate inhibits the reaction [Guanosine Diphosphate binds to GNAS protein] (PMID 15546818)
- [Guanosine Diphosphate co-treated with Sodium Chloride] results in decreased activity of POMC protein modified form (PMID 2550106)
